alpha-L-Rha-(1->3)-alpha-D-GlcNAc-PP-Und (cpd47399) in ModelSEED biochemistry

formula C69H113NO16P2, charge -2, mass 1274.596; SMILES CC(=O)N[C@H]1[C@@H](OP(=O)([O-])OP(=O)([O-])OC/C=C(/C)CC/C=C(/C)CC/C=C(/C)CC/C=C(/C)CC/C=C(/C)CC/C=C(/C)CC/C=C(/C)CC/C=C(/C)CC/C=C(\C)CC/C=C(\C)CCC=C(C)C)O[C@H](CO)[C@@H](O)[C@@H]1O[C@@H]1O[C@@H](C)[C@H](O)[C@@H](O)[C@H]1O; InChIKey ORYXFVQODWYDMG-DNXRFMHBSA-L

Synonyms: alpha-L-rhamnopyranosyl-(1->3)-N-acetyl-alpha-D-glucosaminyl-diphospho-ditrans,octacis-undecaprenol

MetaCyc CPD-23764

Consumed in:
- UDP-D-galactopyranose + alpha-L-Rha-(1->3)-alpha-D-GlcNAc-PP-Und <=> UDP + H+ + alpha-D-Gal-(1->4)-alpha-L-rha-(1->3)-GlcNAc-PP-undecaprenol (rxn57155)
- UDP-N-acetylglucosamine + alpha-L-Rha-(1->3)-alpha-D-GlcNAc-PP-Und <=> UDP + H+ + alpha-D-GlcNAc-(1->4)-alpha-L-Rha-(1->3)-alpha-D-GlcNAc-PP-undecaprenol (rxn58980)
- UDP-GalNAc + alpha-L-Rha-(1->3)-alpha-D-GlcNAc-PP-Und <=> UDP + H+ + beta-D-GalNAc-(1->4)-alpha-L-Rha-(1->3)-alpha-D-GlcNAc-PP-undecaprenol (rxn59477)
- dTDP-rhamnose + alpha-L-Rha-(1->3)-alpha-D-GlcNAc-PP-Und <=> H+ + dTDP + alpha-L-Rha-(1->2)-alpha-L-Rha-(1->3)-alpha-D-GlcNAc-PP-Und (rxn60548)